Organism: Homo sapiens

Steps (the source gives no order; links and order are inferred where one step's product is used by another):

Reaction 1
Reaction: beta Arrestin2 (ARRB2) -> beta Arrestin2 (ARRB2) {O-phospho-L-threonine, O-phospho-L-serine}
Enzyme or catalyst: p38 alpha (MAPK14) | CK2
Activators (+): the process response to UV
Where:
  CK2 = any of (alpha)2 (beta)2CK2, (alpha) (alpha prime) (beta)2 CK2, (alpha prime)2 (beta)2 CK2
Evidence (PubMed): 16308565
Followed by: step 2

Reaction 2: Complex assembly
Reaction: NF kappa B1 p50/RelA/I kappa B alpha {form 2} [cytoplasm] + beta Arrestin2 (ARRB2) {O-phospho-L-threonine, O-phospho-L-serine} -> NF kappa B1 p50/RelA/I kappa B alpha/beta Arrestin2 [cytoplasm]
Where:
  NF kappa B1 p50/RelA/I kappa B alpha {form 2} = complex of NF kappa B1 p50 (NFKB1) {inactive}, RelA, I kappa B alpha (NFKBIA)
  NF kappa B1 p50/RelA/I kappa B alpha/beta Arrestin2 = complex of NF kappa B1 p50 (NFKB1) {inactive}, RelA, beta Arrestin2 (ARRB2) {O-phospho-L-threonine, O-phospho-L-serine}, I kappa B alpha (NFKBIA)
Followed by: step 3

Reaction 3: Transport
Reaction: NF kappa B1 p50/RelA/I kappa B alpha/beta Arrestin2 [cytoplasm] -> NF kappa B1 p50/RelA/I kappa B alpha/beta Arrestin2 [nucleus]
Followed by: cell death

Reaction 4
Reaction: NF kappa B1 p105 (NFKB1) -> NF kappa B1 p105 (NFKB1) {inactive, O-phospho-L-serine at 927, O-phospho-L-serine at 932}
Enzyme or catalyst: IKK beta (IKBKB) [cytoplasm]
Followed by: step 5

Reaction 5: Complex assembly
Reaction: NF kappa B1 p105 (NFKB1) {inactive, O-phospho-L-serine at 927, O-phospho-L-serine at 932} -> NF kappa B1 p105/p50 {inactive, form 1} [cytoplasm]
Enzyme or catalyst: beta TrCP1/SCF ubiquitin ligase complex
Where:
  NF kappa B1 p105/p50 {inactive, form 1} = complex of NF kappa B1 p50 (NFKB1), NF kappa B1 p105 (NFKB1) {ubiquitinylated lysine, O-phospho-L-serine at 927, O-phospho-L-serine at 932}
  beta TrCP1/SCF ubiquitin ligase complex = complex of SCF ubiquitin ligase complex, beta TrCP1 (BTRC)
Followed by: degradation

Reaction 6
Reaction: NF kappa B1 p105/p50 {inactive, form 2} -> NF kappa B1 p50 dimer {active}
Compartment: cytoplasm
Where:
  NF kappa B1 p105/p50 {inactive, form 2} = complex of NF kappa B1 p50 (NFKB1), NF kappa B1 p105 (NFKB1)
  NF kappa B1 p50 dimer {active} = complex of 2 NF kappa B1 p50 (NFKB1)
Evidence (PubMed): 1639070
Followed by: step 8

Reaction 7
Reaction: NF kappa B1 p105/p50 {inactive, form 2} -> NF kappa B1 p50 dimer {active}
Compartment: cytoplasm
Enzyme or catalyst: IKK beta (IKBKB)
Followed by: step 8

Reaction 8: Transport with reaction
Reaction: NF kappa B1 p50 dimer {active} [cytoplasm] -> NF kappa B1 p50 dimer [nucleus]
Where:
  NF kappa B1 p50 dimer = complex of 2 NF kappa B1 p50 (NFKB1)
Followed by: step 9

Reaction 9: Complex assembly
Reaction: BCL3 + NF kappa B1 p50 dimer -> BCL3/NF kappa B1 p50
Compartment: nucleus
Where:
  BCL3/NF kappa B1 p50 = complex of 2 NF kappa B1 p50 (NFKB1), BCL3
Evidence (PubMed): 1501714, 8404857, 8330739

Reaction 10: Complex assembly
Reaction: NF kappa B1 p50/RelA/I kappa B alpha {form 2} -> I kappa B alpha (NFKBIA) {inactive, O-phospho-L-serine at 283, O-phospho-L-serine at 289, O-phospho-L-serine at 291, O-phospho-L-serine at 293, O-phospho-L-threonine at 299} + NF kappa B1 p50/RelA {active, form 4}
Compartment: cytoplasm
Enzyme or catalyst: CK2 | p38 alpha (MAPK14)
Activators (+): the process response to UV
Where:
  NF kappa B1 p50/RelA {active, form 4} = complex of NF kappa B1 p50 (NFKB1) {O-phospho-L-serine}, RelA
Evidence (PubMed): 8622692, 14580335, 9724653, 8668171
Followed by: degradation

Reaction 11: Complex assembly
Reaction: NF kappa B1 p105 (NFKB1) + RelA -> NF kappa B1 p105/RelA {inactive}
Where:
  NF kappa B1 p105/RelA {inactive} = complex of RelA, NF kappa B1 p105 (NFKB1)
Followed by: step 12

Reaction 12
Reaction: NF kappa B1 p105/RelA {inactive} -> NF kappa B1 p50/RelA {active, form 5}
Where:
  NF kappa B1 p50/RelA {active, form 5} = complex of RelA, NF kappa B1 p50 (NFKB1)

Reaction 13: Transport
Reaction: NF kappa B1 p50/RelA {active, form 4} [cytoplasm] -> NF kappa B1 p50/RelA {active, form 4} [nucleus]
Followed by: positive regulation of anti-apoptosis

Reaction 14: Complex assembly
Reaction: NF kappa B1 p50/RelA/I kappa B alpha {form 2} -> I kappa B alpha (NFKBIA) {O4'-phospho-L-tyrosine at 42} + NF kappa B1 p50/RelA {active, form 4}
Compartment: cytoplasm
Enzyme or catalyst: Syk {active}
Activators (+): the process response to oxidative stress
Evidence (PubMed): 12711606

Reaction 15
Reaction: NF kappa B1 p105/c-Rel {inactive} -> NF kappa B1 p50/c-Rel {active}
Where:
  NF kappa B1 p105/c-Rel {inactive} = complex of c-Rel, NF kappa B1 p105 (NFKB1)
  NF kappa B1 p50/c-Rel {active} = complex of c-Rel, NF kappa B1 p50 (NFKB1)

Reaction 16: Complex assembly
Reaction: NF kappa B1 p50/RelA/I kappa B alpha {form 2} -> I kappa B alpha (NFKBIA) {O4'-phospho-L-tyrosine at 42} + NF kappa B1 p50/RelA {active, form 4}
Compartment: cytoplasm
Enzyme or catalyst: Lck {active, O4'-phospho-L-tyrosine at 393}
Activators (+): the process response to oxidative stress
Evidence (PubMed): 14534291

Reaction 17: Complex assembly
Reaction: NF kappa B1 p50/RelA/I kappa B alpha {form 2} [cytoplasm] + PI3K {active, form 1} [plasma membrane] -> P110-alpha (PIK3CA) + I kappa B alpha/PIK3R1 [cytoplasm] + NF kappa B1 p50/RelA {active, form 1} [cytoplasm]
Where:
  PI3K {active, form 1} = complex of P110-alpha (PIK3CA), PIK3R1
  I kappa B alpha/PIK3R1 = complex of PIK3R1, I kappa B alpha (NFKBIA) {O4'-phospho-L-tyrosine at 42}
  NF kappa B1 p50/RelA {active, form 1} = complex of NF kappa B1 p50 (NFKB1) {O-phospho-L-serine}, RelA {O4'-phospho-L-tyrosine}
Evidence (PubMed): 9892650, 12870650

Reaction 18: Complex assembly
Reaction: RelA + BCL3 [nucleus] -> BCL3/RelA {active} [nucleus]
Where:
  BCL3/RelA {active} = complex of RelA, BCL3

Reaction 19: Complex assembly
Reaction: NF kappa B1 p50/RelA/I kappa B alpha {form 2} -> I kappa B alpha (NFKBIA) {O4'-phospho-L-tyrosine at 42} + NF kappa B1 p50/RelA {active, form 4}
Compartment: cytoplasm
Enzyme or catalyst: Src {active, O4'-phospho-L-tyrosine at 419} [plasma membrane]
Activators (+): the process response to oxidative stress
Evidence (PubMed): 12429743

Participating genes (14): ARRB2, BCL3, BTRC, IKBKB, LCK, MAPK14, NFKB1, NFKBIA, PIK3CA, PIK3R1, REL, RELA, SRC, SYK

Pathway: Atypical NF-kappaB pathway
NCI-Nature Pathway Interaction Database nfkappabatypicalpathway

Outcomes:
- cell death: activators (+): NF kappa B1 p50/RelA/I kappa B alpha/beta Arrestin2
- degradation: activators (+): I kappa B alpha (NFKBIA) {inactive, O-phospho-L-serine at 283, O-phospho-L-serine at 289, O-phospho-L-serine at 291, O-phospho-L-serine at 293, O-phospho-L-threonine at 299}
- degradation: activators (+): NF kappa B1 p105/p50 {inactive, form 1}
- positive regulation of anti-apoptosis: activators (+): NF kappa B1 p50/RelA {active, form 4}